A KEGG ortholog group

Reactions catalysed
* Chorismate + L-Glutamine <=> 4-Amino-4-deoxychorismate + L-Glutamate (R01716)

Pathways
* Folate biosynthesis (map00790)
* Biosynthesis of cofactors (map01240)

Functional classification
* Enzymes > 2. Transferases > 2.6  Transferring nitrogenous groups > 2.6.1  Transaminases > 2.6.1.85  aminodeoxychorismate synthase

The ortholog described above: para-aminobenzoate synthetase component II
KEGG ortholog K01664
Symbol: pabA
EC: 2.6.1.85

Genes in model organisms
* Escherichia coli K-12 MG1655: pabA
* Mycobacterium tuberculosis H37Rv: trpG

Cross-references
* COG: COG0512
* GO: 0046820

References
* Tran PV et al. Chromosomal organization and expression of Escherichia coli pabA. J Bacteriol 172:397-410 (1990) PMID:2403545
